EC 2.4.2.21: nicotinate-nucleotide--dimethylbenzimidazole phosphoribosyltransferase

Reaction catalysed:
- 5,6-dimethylbenzimidazole + nicotinate beta-D-ribonucleotide = alpha-ribazole 5'-phosphate + nicotinate + H(+)
Other names: N(1)-alpha-phosphoribosyltransferase; nicotinate mononucleotide-dimethylbenzimidazole phosphoribosyltransferase
Comments:
- Also acts on benzimidazole, and the clostridial enzyme acts on adenine to form 7-alpha-D-ribosyladenine 5'-phosphate.
- The product of the reaction, alpha-ribazole 5'-phosphate, forms part of the corrin biosynthesis pathway and is a substrate for EC 2.7.8.2.
- It can also be dephosphorylated to form alpha-ribazole by the action of EC 3.1.3.73.
Class: Transferases (EC 2.-.-.-) > Glycosyltransferases (EC 2.4.-.-) > Pentosyltransferases (EC 2.4.2.-)
Rhea reactions: 5,6-dimethylbenzimidazole + nicotinate beta-D-ribonucleotide = alpha-ribazole 5'-phosphate + nicotinate + H(+) (RHEA:11196)
Pathways recorded on its proteins:
- Nucleoside biosynthesis; alpha-ribazole biosynthesis; alpha-ribazole from 5,6-dimethylbenzimidazole (205)

Swiss-Prot proteins (205 in 205 organisms):
- Acetivibrio thermocellus (strain ATCC 27405 / DSM 1237 / JCM 9322 / NBRC 103400 / NCIMB 10682 / NRRL B-4536 / VPI 7372) (Clostridium thermocellum): cobT (A3DF00)
- Agrobacterium fabrum (strain C58 / ATCC 33970) (Agrobacterium tumefaciens (strain C58)): cobT (Q8UE71)
- Alkaliphilus metalliredigens (strain QYMF): cobT (A6TKH4)
- Aromatoleum aromaticum (strain DSM 19018 / LMG 30748 / EbN1) (Azoarcus sp. (strain EbN1)): cobT (Q5P2R4)
- Azoarcus olearius: cobT (A1KBH0)
- Azotobacter vinelandii (strain DJ / ATCC BAA-1303): cobT (C1DPN9)
- Bacteroides fragilis (strain ATCC 25285 / DSM 2151 / CCUG 4856 / JCM 11019 / LMG 10263 / NCTC 9343 / Onslow / VPI 2553 / EN-2): cobT (Q5LCE6)
- Bacteroides fragilis (strain YCH46): cobT (Q64TE4)
- Bradyrhizobium diazoefficiens (strain JCM 10833 / BCRC 13528 / IAM 13628 / NBRC 14792 / USDA 110): cobT (Q89Q54)
- Bradyrhizobium sp. (strain BTAi1 / ATCC BAA-1182): cobT (A5EGF4)
- Bradyrhizobium sp. (strain ORS 278): cobT (A4YXK4)
- Brucella abortus (strain 2308): cobT (Q2YNK7)
- Brucella abortus (strain S19): cobT (B2S5A1)
- Brucella abortus biovar 1 (strain 9-941): cobT (Q57DN9)
- Brucella anthropi (strain ATCC 49188 / DSM 6882 / CCUG 24695 / JCM 21032 / LMG 3331 / NBRC 15819 / NCTC 12168 / Alc 37) (Ochrobactrum anthropi): cobT (A6X1H0)
- Brucella canis (strain ATCC 23365 / NCTC 10854 / RM-666): cobT (A9MAP0)
- Brucella melitensis biotype 1 (strain ATCC 23456 / CCUG 17765 / NCTC 10094 / 16M): cobT (Q8YGQ9)
- Brucella melitensis biotype 2 (strain ATCC 23457): cobT (C0RIK0)
- Brucella suis (strain ATCC 23445 / NCTC 10510): cobT (B0CLJ2)
- Brucella suis biovar 1 (strain 1330): cobT (Q8G155)
- Cereibacter sphaeroides (strain ATCC 17023 / DSM 158 / JCM 6121 / CCUG 31486 / LMG 2827 / NBRC 12203 / NCIMB 8253 / ATH 2.4.1.) (Rhodobacter sphaeroides): cobT (Q3J3P6)
- Cereibacter sphaeroides (strain ATCC 17025 / ATH 2.4.3) (Rhodobacter sphaeroides): cobT (A4WRE3)
- Cereibacter sphaeroides (strain ATCC 17029 / ATH 2.4.9) (Rhodobacter sphaeroides): cobT (A3PIN5)
- Cereibacter sphaeroides (strain KD131 / KCTC 12085) (Rhodobacter sphaeroides): cobT (B9KQ95)
- Chlorobaculum parvum (strain DSM 263 / NCIMB 8327) (Chlorobium vibrioforme subsp. thiosulfatophilum): cobT (B3QNS6)
- Chlorobaculum tepidum (strain ATCC 49652 / DSM 12025 / NBRC 103806 / TLS) (Chlorobium tepidum): cobT (Q8KDU8)
- Chlorobium chlorochromatii (strain CaD3): cobT (Q3ARQ5)
- Chlorobium phaeobacteroides (strain DSM 266 / SMG 266 / 2430): cobT (A1BF69)
- Chlorobium phaeovibrioides (strain DSM 265 / 1930) (Prosthecochloris vibrioformis (strain DSM 265)): cobT (A4SEC8)
- Chloroflexus aggregans (strain MD-66 / DSM 9485): cobT (B8G806)
- Chloroflexus aurantiacus (strain ATCC 29364 / DSM 637 / Y-400-fl): cobT (B9LKQ0)
- Chloroflexus aurantiacus (strain ATCC 29366 / DSM 635 / J-10-fl): cobT (A9WIQ7)
- Chromobacterium violaceum (strain ATCC 12472 / DSM 30191 / JCM 1249 / CCUG 213 / NBRC 12614 / NCIMB 9131 / NCTC 9757 / MK): cobT (Q7P0S3)
- Citrifermentans bemidjiense (strain ATCC BAA-1014 / DSM 16622 / JCM 12645 / Bem) (Geobacter bemidjiensis): cobT (B5EEL9)
- Clostridioides difficile (strain 630) (Peptoclostridium difficile): cobT (Q180T6)
- Clostridium acetobutylicum (strain ATCC 824 / DSM 792 / JCM 1419 / IAM 19013 / LMG 5710 / NBRC 13948 / NRRL B-527 / VKM B-1787 / 2291 / W): cobT (Q97JB4)
- Clostridium perfringens (strain 13 / Type A): cobT (Q8XLK7)
- Clostridium perfringens (strain ATCC 13124 / DSM 756 / JCM 1290 / NCIMB 6125 / NCTC 8237 / Type A): cobT (Q0TRK5)
- Clostridium tetani (strain Massachusetts / E88): cobT (Q891S7)
- Corynebacterium efficiens (strain DSM 44549 / YS-314 / AJ 12310 / JCM 11189 / NBRC 100395): cobT (Q8FNQ2)
- Corynebacterium glutamicum (strain ATCC 13032 / DSM 20300 / JCM 1318 / BCRC 11384 / CCUG 27702 / LMG 3730 / NBRC 12168 / NCIMB 10025 / NRRL B-2784 / 534): cobT (Q8NNJ8)
- Corynebacterium glutamicum (strain R): cobT (A4QFR5)
- Cupriavidus necator (strain ATCC 17699 / DSM 428 / KCTC 22496 / NCIMB 10442 / H16 / Stanier 337) (Ralstonia eutropha): cobT (Q0K7H7)
- Cupriavidus taiwanensis (strain DSM 17343 / BCRC 17206 / CCUG 44338 / CIP 107171 / LMG 19424 / R1) (Ralstonia taiwanensis (strain LMG 19424)): cobT (B3R647)
- Dechloromonas aromatica (strain RCB): cobT (Q47JS4)
- Dehalococcoides mccartyi (strain ATCC BAA-2100 / JCM 16839 / KCTC 5957 / BAV1): cobT (A5FRG9)
- Dehalococcoides mccartyi (strain CBDB1): cobT (Q3ZX54)
- Deinococcus radiodurans (strain ATCC 13939 / DSM 20539 / JCM 16871 / CCUG 27074 / LMG 4051 / NBRC 15346 / NCIMB 9279 / VKM B-1422 / R1): cobT (Q9RYR8)
- Desulforamulus reducens (strain ATCC BAA-1160 / DSM 100696 / MI-1) (Desulfotomaculum reducens): cobT (A4J829)
- Desulforudis audaxviator (strain MP104C): cobT (B1I4H2)
- Desulfotalea psychrophila (strain LSv54 / DSM 12343): cobT (Q6ALU4)
- Ectopseudomonas mendocina (strain ymp) (Pseudomonas mendocina): cobT (A4XT55)
- Escherichia coli (strain 55989 / EAEC): cobT (B7L916)
- Escherichia coli (strain ATCC 8739 / DSM 1576 / NBRC 3972 / NCIMB 8545 / WDCM 00012 / Crooks): cobT (B1IZQ9)
- Escherichia coli (strain K12 / DH10B): cobT (B1X6S9)
- Escherichia coli (strain K12 / MC4100 / BW2952): cobT (C4ZQQ4)
- Escherichia coli (strain K12): cobT (P36562)
- Escherichia coli (strain SE11): cobT (B6I828)
- Escherichia coli (strain SMS-3-5 / SECEC): cobT (B1LPV7)
- Escherichia coli (strain UTI89 / UPEC): cobT (Q1RAB7)
- Escherichia coli O127:H6 (strain E2348/69 / EPEC): cobT (B7UT20)
- Escherichia coli O139:H28 (strain E24377A / ETEC): cobT (A7ZNF5)
- Escherichia coli O157:H7: cobT (Q8X8V0)
- Escherichia coli O157:H7 (strain EC4115 / EHEC): cobT (B5YSS0)
- Escherichia coli O17:K52:H18 (strain UMN026 / ExPEC): cobT (B7NC25)
- Escherichia coli O1:K1 / APEC: cobT (A1ACI8)
- Escherichia coli O45:K1 (strain S88 / ExPEC): cobT (B7MDB7)
- Escherichia coli O6:H1 (strain CFT073 / ATCC 700928 / UPEC): cobT (Q8FGA5)
- Escherichia coli O6:K15:H31 (strain 536 / UPEC): cobT (Q0TGE1)
- Escherichia coli O7:K1 (strain IAI39 / ExPEC): cobT (B7NR83)
- Escherichia coli O8 (strain IAI1): cobT (B7M3C7)
- Escherichia coli O81 (strain ED1a): cobT (B7MWP8)
- Escherichia coli O9:H4 (strain HS): cobT (A8A1K5)
- Fusobacterium nucleatum subsp. nucleatum (strain ATCC 25586 / DSM 15643 / BCRC 10681 / CIP 101130 / JCM 8532 / KCTC 2640 / LMG 13131 / VPI 4355): cobT (Q8RF14)
- Geobacter metallireducens (strain ATCC 53774 / DSM 7210 / GS-15): cobT (Q39YG4)
- Geobacter sp. (strain M21): cobT (C6E7Q4)
- Geobacter sulfurreducens (strain ATCC 51573 / DSM 12127 / PCA): cobT (Q748J3)
- Geotalea daltonii (strain DSM 22248 / JCM 15807 / FRC-32) (Geobacter daltonii): cobT (B9LZU2)
- Geotalea uraniireducens (strain Rf4) (Geobacter uraniireducens): cobT (A5G962)
- Gillisella ampelina (strain ATCC BAA-846 / DSM 112012 / S4) (Agrobacterium vitis): cobT (B9JW09)
- Halalkalibacterium halodurans (strain ATCC BAA-125 / DSM 18197 / FERM 7344 / JCM 9153 / C-125) (Bacillus halodurans): cobT (Q9KG31)
- Herpetosiphon aurantiacus (strain ATCC 23779 / DSM 785 / 114-95): cobT (A9B732)
- Jannaschia sp. (strain CCS1): cobT (Q28M40)
- Janthinobacterium sp. (strain Marseille) (Minibacterium massiliensis): cobT (A6SWY0)
- Leptospira borgpetersenii serovar Hardjo-bovis (strain JB197): cobT (Q04PD9)
- Leptospira borgpetersenii serovar Hardjo-bovis (strain L550): cobT (Q055Y6)
- Leptospira interrogans serogroup Icterohaemorrhagiae serovar Lai (strain 56601): cobT (Q8EYK9)
- Leptospira interrogans serogroup Icterohaemorrhagiae serovar copenhageni (strain Fiocruz L1-130): cobT (Q72M35)
- Mesorhizobium japonicum (strain LMG 29417 / CECT 9101 / MAFF 303099) (Mesorhizobium loti (strain MAFF 303099)): cobT (Q98KN9)
- Methylocella silvestris (strain DSM 15510 / CIP 108128 / LMG 27833 / NCIMB 13906 / BL2): cobT (B8ERB9)
- Methylorubrum extorquens (strain CM4 / NCIMB 13688) (Methylobacterium extorquens): cobT (Q9X7F4)
- Mycobacterium avium (strain 104): cobT (A0QEZ9)
- Mycobacterium bovis (strain ATCC BAA-935 / AF2122/97): cobT (P63842)
- Mycobacterium bovis (strain BCG / Pasteur 1173P2): cobT (A1KKP9)
- Mycobacterium bovis (strain BCG / Tokyo 172 / ATCC 35737 / TMC 1019): cobT (C1AQC2)
- Mycobacterium leprae (strain Br4923): cobT (B8ZQK8)
- Mycobacterium leprae (strain TN): cobT (O32953)
- Mycobacterium marinum (strain ATCC BAA-535 / M): cobT (B2HGX6)
- Mycobacterium tuberculosis (strain ATCC 25177 / H37Ra): cobT (A5U4N5)
- Mycobacterium tuberculosis (strain ATCC 25618 / H37Rv): cobT (P9WP85)
- Mycobacterium tuberculosis (strain CDC 1551 / Oshkosh): cobT (P9WP84)
- Mycobacterium ulcerans (strain Agy99): cobT (A0PTP2)
- Mycolicibacterium paratuberculosis (strain ATCC BAA-968 / K-10) (Mycobacterium paratuberculosis): cobT (Q73YK7)
- Nitratidesulfovibrio vulgaris (strain ATCC 29579 / DSM 644 / CCUG 34227 / NCIMB 8303 / VKM B-1760 / Hildenborough) (Desulfovibrio vulgaris): cobT (Q725Z4)
- Nitratidesulfovibrio vulgaris (strain DP4) (Desulfovibrio vulgaris): cobT (A1V9L9)
- Novosphingobium aromaticivorans (strain ATCC 700278 / DSM 12444 / CCUG 56034 / CIP 105152 / NBRC 16084 / F199): cobT (Q2GBJ7)
- Oleidesulfovibrio alaskensis (strain ATCC BAA-1058 / DSM 17464 / G20) (Desulfovibrio alaskensis): cobT (Q30US7)
- Parabacteroides distasonis (strain ATCC 8503 / DSM 20701 / CIP 104284 / JCM 5825 / NCTC 11152): cobT (A6LIW6)
- Pelodictyon phaeoclathratiforme (strain DSM 5477 / BU-1): cobT (B4SH92)
- Phocaeicola vulgatus (strain ATCC 8482 / DSM 1447 / JCM 5826 / CCUG 4940 / NBRC 14291 / NCTC 11154) (Bacteroides vulgatus): cobT (A6L518)
- Photobacterium profundum (strain SS9): cobT (Q6LSY3)
- Photorhabdus laumondii subsp. laumondii (strain DSM 15139 / CIP 105565 / TT01) (Photorhabdus luminescens subsp. laumondii): cobT (Q7N2U4)
- Porphyromonas gingivalis (strain ATCC 33277 / DSM 20709 / CIP 103683 / JCM 12257 / NCTC 11834 / 2561): cobT (B2RIR0)
- Porphyromonas gingivalis (strain ATCC BAA-308 / W83): cobT (Q7MWC6)
- Prosthecochloris aestuarii (strain DSM 271 / SK 413): cobT (B4S893)
- Pseudoalteromonas translucida (strain TAC 125): cobT (Q3IK32)
- Pseudomonas aeruginosa (strain ATCC 15692 / DSM 22644 / CIP 104116 / JCM 14847 / LMG 12228 / 1C / PRS 101 / PAO1): cobT (Q9I465)
- Pseudomonas aeruginosa (strain LESB58): cobT (B7UWH1)
- Pseudomonas aeruginosa (strain UCBPP-PA14): cobT (Q02JC0)
- Pseudomonas entomophila (strain DSM 28517 / CCUG 61470 / CECT 7985 / L48): cobT (Q1IDJ7)
- Pseudomonas fluorescens (strain ATCC BAA-477 / NRRL B-23932 / Pf-5): cobT (Q4K8C1)
- Pseudomonas fluorescens (strain Pf0-1): cobT (Q3KFR5)
- Pseudomonas fluorescens (strain SBW25): cobT (C3K0Y8)
- Pseudomonas putida (strain ATCC 47054 / DSM 6125 / CFBP 8728 / NCIMB 11950 / KT2440): cobT (Q88M95)
- Pseudomonas putida (strain ATCC 700007 / DSM 6899 / JCM 31910 / BCRC 17059 / LMG 24140 / F1): cobT (A5W7Q4)
- Pseudomonas putida (strain GB-1): cobT (B0KT67)
- Pseudomonas putida (strain W619): cobT (B1J1N8)
- Pseudomonas savastanoi pv. phaseolicola (strain 1448A / Race 6) (Pseudomonas syringae pv. phaseolicola (strain 1448A / Race 6)): cobT (Q48FJ9)
- Pseudomonas syringae pv. syringae (strain B728a): cobT (Q4ZQ66)
- Pseudomonas syringae pv. tomato (strain ATCC BAA-871 / DC3000): cobT (Q885W6)
- Ralstonia nicotianae (strain ATCC BAA-1114 / GMI1000) (Ralstonia solanacearum): cobT (Q8XWS3)
- Rhizobium etli (strain ATCC 51251 / DSM 11541 / JCM 21823 / NBRC 15573 / CFN 42): cobT (Q2K7G6)
- Rhizobium etli (strain CIAT 652): cobT (B3PQS3)
- Rhizobium johnstonii (strain DSM 114642 / LMG 32736 / 3841) (Rhizobium leguminosarum bv. viciae): cobT (Q1MFK4)
- Rhizobium leguminosarum bv. trifolii (strain WSM2304): cobT (B5ZSC4)
- Rhizobium meliloti (strain 1021) (Ensifer meliloti) (Sinorhizobium meliloti): cobT (Q92P98)
- Rhizobium rhizogenes (strain K84 / ATCC BAA-868) (Agrobacterium radiobacter): cobT (B9JG15)
- Rhodobacter capsulatus (Rhodopseudomonas capsulata): cobT (P0CY58)
- Rhodobacter capsulatus (strain ATCC BAA-309 / NBRC 16581 / SB1003): cobT (D5AV20)
- Roseiflexus castenholzii (strain DSM 13941 / HLO8): cobT (A7NH25)
- Roseiflexus sp. (strain RS-1): cobT (A5UQS8)
- Roseobacter denitrificans (strain ATCC 33942 / OCh 114) (Erythrobacter sp. (strain OCh 114)) (Roseobacter denitrificans): cobT (Q169A0)
- Ruegeria pomeroyi (strain ATCC 700808 / DSM 15171 / DSS-3) (Silicibacter pomeroyi): cobT (Q5LTJ1)
- Ruegeria sp. (strain TM1040) (Silicibacter sp.): cobT (Q1GJ55)
- Ruminiclostridium cellulolyticum (strain ATCC 35319 / DSM 5812 / JCM 6584 / H10) (Clostridium cellulolyticum): cobT (B8I7A3)
- Salinispora tropica (strain ATCC BAA-916 / DSM 44818 / JCM 13857 / NBRC 105044 / CNB-440): cobT (A4XAM8)
- Salmonella agona (strain SL483): cobT (B5EWY2)
- Salmonella arizonae (strain ATCC BAA-731 / CDC346-86 / RSK2980): cobT (A9MLS8)
- Salmonella dublin (strain CT_02021853): cobT (B5FLY4)
- Salmonella enteritidis PT4 (strain P125109): cobT (B5QYX3)
- Salmonella gallinarum (strain 287/91 / NCTC 13346): cobT (B5RBK6)
- Salmonella heidelberg (strain SL476): cobT (B4T8W8)
- Salmonella newport (strain SL254): cobT (B4SWC5)
- Salmonella paratyphi A (strain AKU_12601): cobT (B5BG60)
- Salmonella paratyphi A (strain ATCC 9150 / SARB42): cobT (Q5PDU9)
- Salmonella paratyphi B (strain ATCC BAA-1250 / SPB7): cobT (A9MTA4)
- Salmonella paratyphi C (strain RKS4594): cobT (C0Q1R0)
- Salmonella schwarzengrund (strain CVM19633): cobT (B4TZP5)
- Salmonella typhi: cobT (Q8Z5N9)
- Salmonella typhimurium (strain LT2 / SGSC1412 / ATCC 700720): cobT (Q05603)
- Shewanella amazonensis (strain ATCC BAA-1098 / SB2B): cobT (A1S3L3)
- Shewanella baltica (strain OS155 / ATCC BAA-1091): cobT (A3D7X8)
- Shewanella baltica (strain OS185): cobT (A6WJZ1)
- Shewanella baltica (strain OS195): cobT (A9L3D8)
- Shewanella baltica (strain OS223): cobT (B8E4M8)
- Shewanella frigidimarina (strain NCIMB 400): cobT (Q086T6)
- Shewanella halifaxensis (strain HAW-EB4): cobT (B0TT63)
- Shewanella loihica (strain ATCC BAA-1088 / PV-4): cobT (A3QAT8)
- Shewanella oneidensis (strain ATCC 700550 / JCM 31522 / CIP 106686 / LMG 19005 / NCIMB 14063 / MR-1): cobT (Q8EI18)
- Shewanella piezotolerans (strain WP3 / JCM 13877): cobT (B8CJ37)
- Shewanella putrefaciens (strain CN-32 / ATCC BAA-453): cobT (A4Y9P3)
- Shewanella sediminis (strain HAW-EB3): cobT (A8FZR5)
- Shewanella sp. (strain ANA-3): cobT (A0L0D3)
- Shewanella sp. (strain MR-4): cobT (Q0HLZ5)
- Shewanella sp. (strain MR-7): cobT (Q0HRU1)
- Shewanella sp. (strain W3-18-1): cobT (A1RGP1)
- Shigella boydii serotype 18 (strain CDC 3083-94 / BS512): cobT (B2TWR0)
- Shigella dysenteriae serotype 1 (strain Sd197): cobT (Q32ED0)
- Shigella flexneri: cobT (Q83R14)
- Shigella flexneri serotype 5b (strain 8401): cobT (Q0T3C4)
- Shigella sonnei (strain Ss046): cobT (Q3Z0K4)
- Sinorhizobium fredii (strain NBRC 101917 / NGR234): cobT (C3MDH9)
- Sinorhizobium medicae (strain WSM419) (Ensifer medicae): cobT (A6U9W4)
- Sinorhizobium sp: cobU (P29935)
- Solidesulfovibrio magneticus (strain ATCC 700980 / DSM 13731 / RS-1) (Desulfovibrio magneticus): cobT (C4XMZ1)
- Streptomyces avermitilis (strain ATCC 31267 / DSM 46492 / JCM 5070 / NBRC 14893 / NCIMB 12804 / NRRL 8165 / MA-4680): cobT (Q82AM7)
- Streptomyces coelicolor (strain ATCC BAA-471 / A3(2) / M145): cobT (Q9S2R1)
- Syntrophobacter fumaroxidans (strain DSM 10017 / MPOB): cobT (A0LF21)
- Syntrophotalea carbinolica (strain DSM 2380 / NBRC 103641 / GraBd1) (Pelobacter carbinolicus): cobT (Q3A798)
- Thermus thermophilus (strain ATCC 27634 / DSM 579 / HB8): cobT (Q7SIC7)
- Variovorax paradoxus (strain S110): cobT (C5CKN8)
- Vibrio atlanticus (strain LGP32) (Vibrio splendidus (strain Mel32)): cobT (B7VPD7)
- Vibrio campbellii (strain ATCC BAA-1116): cobT (A7MVW6)
- Vibrio cholerae serotype O1 (strain ATCC 39315 / El Tor Inaba N16961): cobT (Q9KSL9)
- Vibrio parahaemolyticus serotype O3:K6 (strain RIMD 2210633): cobT (Q87Q46)
- Vibrio vulnificus (strain CMCP6): cobT (Q8D921)
- Vibrio vulnificus (strain YJ016): cobT (Q7MLF3)
- Xanthomonas campestris pv. campestris (strain 8004): cobT (Q4UXQ4)
- Xanthomonas campestris pv. campestris (strain ATCC 33913 / DSM 3586 / NCPPB 528 / LMG 568 / P 25): cobT (Q8P6B1)
- Xanthomonas campestris pv. campestris (strain B100): cobT (B0RPU9)
- Xanthomonas citri pv. citri (strain 306): cobT (Q8PHR3)
- Xanthomonas euvesicatoria pv. vesicatoria (strain 85-10) (Xanthomonas campestris pv. vesicatoria): cobT (Q3BQB7)
- Xanthomonas oryzae pv. oryzae (strain MAFF 311018): cobT (Q2P631)
- Xanthomonas oryzae pv. oryzae (strain PXO99A): cobT (B2SJ67)
- Yersinia enterocolitica serotype O:8 / biotype 1B (strain NCTC 13174 / 8081): cobT (A1JTP8)
